Glycolysis in Sordaria macrospora (strain ATCC MYA-333 / DSM 997 / K(L3346) / K-hell)

Class: Carbohydrate degradation

Sub-pathway: pyruvate from D-glyceraldehyde 3-phosphate
Step 1 of 5: Glyceraldehyde-3-phosphate dehydrogenase, gene GPD, UniProt Q8WZN0, EC 1.2.1.12
  D-glyceraldehyde 3-phosphate + phosphate + NAD(+) = (2R)-3-phospho-glyceroyl phosphate + NADH + H(+) [RHEA:10300]
  Location: Cytoplasm
